iECSE_1348: Cell Envelope Biosynthesis
Organism: Escherichia coli SE11
132 reactions and 49 genes.

1. 3-oxoacyl-[acyl-carrier-protein] reductase (n-C4:0) (3OAR40), EC 1.1.1.100
   Acetoacetyl-ACP + H+ + NADPH <=> (3R)-3-Hydroxyacyl-[acyl-carrier protein] + NADP+  (cytosol)
   Genes: ECSE_1157
   MetaNetX MNXR94950

2. 3-hydroxyacyl-[acyl-carrier-protein] dehydratase (n-C4:0) (3HAD40), EC 4.2.1.58
   (3R)-3-Hydroxyacyl-[acyl-carrier protein] => But-2-enoyl-[acyl-carrier protein] + H2O  (cytosol)
   Genes: ECSE_1015 or ECSE_0179
   MetaNetX MNXR94885

3. Enoyl-[acyl-carrier-protein] reductase (NADH) (n-C4:0) (EAR40x), EC 2.3.1.-
   But-2-enoyl-[acyl-carrier protein] + H+ + NADH => Butyryl-ACP (n-C4:0ACP) + NAD+  (cytosol)
   Genes: ECSE_1340
   MetaNetX MNXR97863

4. 3-oxoacyl-[acyl-carrier-protein] synthase (n-C6:0) (3OAS60), EC 2.3.1.86
   Butyryl-ACP (n-C4:0ACP) + H+ + Malonyl-[acyl-carrier protein] => 3-Oxohexanoyl-[acyl-carrier protein] + Acyl carrier protein + CO2  (cytosol)
   Genes: ECSE_1159 or ECSE_2632
   MetaNetX MNXR94963

5. 3-oxoacyl-[acyl-carrier-protein] reductase (n-C6:0) (3OAR60), EC 2.3.1.86, 2.3.1.-, 2.3.1.85, 1.1.1.100
   3-Oxohexanoyl-[acyl-carrier protein] + H+ + NADPH <=> (R)-3-Hydroxyhexanoyl-[acyl-carrier protein] + NADP+  (cytosol)
   Genes: ECSE_1157
   KEGG R04953; MetaNetX MNXR94952

6. 3-hydroxyacyl-[acyl-carrier-protein] dehydratase (n-C6:0) (3HAD60), EC 2.3.1.85, 4.2.1.58, 2.3.1.86, 4.2.1.59, 2.3.1.-
   (R)-3-Hydroxyhexanoyl-[acyl-carrier protein] => H2O + Trans-Hex-2-enoyl-[acyl-carrier protein]  (cytosol)
   Genes: ECSE_1015 or ECSE_0179
   KEGG R04954; MetaNetX MNXR94887

7. Enoyl-[acyl-carrier-protein] reductase (NADH) (n-C6:0) (EAR60x), EC 2.3.1.-
   H+ + NADH + Trans-Hex-2-enoyl-[acyl-carrier protein] => Hexanoyl-ACP (n-C6:0ACP) + NAD+  (cytosol)
   Genes: ECSE_1340
   MetaNetX MNXR97865

8. 3-oxoacyl-[acyl-carrier-protein] synthase (n-C8:0) (3OAS80), EC 2.3.1.86
   H+ + Hexanoyl-ACP (n-C6:0ACP) + Malonyl-[acyl-carrier protein] => 3-Oxooctanoyl-[acyl-carrier protein] + Acyl carrier protein + CO2  (cytosol)
   Genes: ECSE_2632 or ECSE_1159
   MetaNetX MNXR94964

9. 3-oxoacyl-[acyl-carrier-protein] reductase (n-C8:0) (3OAR80), EC 2.3.1.86, 2.3.1.-, 2.3.1.85, 1.1.1.100
   3-Oxooctanoyl-[acyl-carrier protein] + H+ + NADPH <=> (R)-3-Hydroxyoctanoyl-[acyl-carrier protein] + NADP+  (cytosol)
   Genes: ECSE_1157
   KEGG R04536; MetaNetX MNXR94953

10. 3-hydroxyacyl-[acyl-carrier-protein] dehydratase (n-C8:0) (3HAD80), EC 2.3.1.85, 4.2.1.58, 2.3.1.86, 4.2.1.61, 4.2.1.59, 2.3.1.-
   (R)-3-Hydroxyoctanoyl-[acyl-carrier protein] => H2O + Trans-Oct-2-enoyl-[acyl-carrier protein]  (cytosol)
   Genes: ECSE_1015 or ECSE_0179
   KEGG R04537; MetaNetX MNXR94888

11. Enoyl-[acyl-carrier-protein] reductase (NADH) (n-C8:0) (EAR80x), EC 2.3.1.-
   H+ + NADH + Trans-Oct-2-enoyl-[acyl-carrier protein] => NAD+ + Octanoyl-ACP (n-C8:0ACP)  (cytosol)
   Genes: ECSE_1340
   MetaNetX MNXR97867

12. 3-oxoacyl-[acyl-carrier-protein] synthase (n-C10:0) (3OAS100), EC 2.3.1.86
   H+ + Malonyl-[acyl-carrier protein] + Octanoyl-ACP (n-C8:0ACP) => 3-Oxodecanoyl-[acyl-carrier protein] + Acyl carrier protein + CO2  (cytosol)
   Genes: ECSE_2632 or ECSE_1159
   MetaNetX MNXR94954

13. 3-oxoacyl-[acyl-carrier-protein] reductase (n-C10:0) (3OAR100), EC 2.3.1.86, 2.3.1.-, 2.3.1.85, 1.1.1.100
   3-Oxodecanoyl-[acyl-carrier protein] + H+ + NADPH <=> (R)-3-Hydroxydecanoyl-[acyl-carrier protein] + NADP+  (cytosol)
   Genes: ECSE_1157
   KEGG R04534; MetaNetX MNXR94941

14. 3-hydroxyacyl-[acyl-carrier-protein] dehydratase (n-C10:0) (3HAD100), EC 2.3.1.85, 4.2.1.58, 4.2.1.60, 2.3.1.86, 4.2.1.61, 4.2.1.59, 2.3.1.-
   (R)-3-Hydroxydecanoyl-[acyl-carrier protein] => H2O + Trans-Dec-2-enoyl-[acyl-carrier protein]  (cytosol)
   Genes: ECSE_1015 or ECSE_0179
   KEGG R04535; MetaNetX MNXR94876

15. Enoyl-[acyl-carrier-protein] reductase (NADH) (n-C10:0) (EAR100x), EC 2.3.1.-
   H+ + NADH + Trans-Dec-2-enoyl-[acyl-carrier protein] => Decanoyl-ACP (n-C10:0ACP) + NAD+  (cytosol)
   Genes: ECSE_1340
   MetaNetX MNXR97845

16. 3-oxoacyl-[acyl-carrier-protein] synthase (n-C12:0) (3OAS120), EC 2.3.1.86
   Decanoyl-ACP (n-C10:0ACP) + H+ + Malonyl-[acyl-carrier protein] => 3-Oxododecanoyl-[acyl-carrier protein] + Acyl carrier protein + CO2  (cytosol)
   Genes: ECSE_1159 or ECSE_2632
   MetaNetX MNXR94955

17. 3-oxoacyl-[acyl-carrier-protein] reductase (n-C12:0) (3OAR120), EC 2.3.1.86, 2.3.1.-, 2.3.1.85, 1.1.1.100
   3-Oxododecanoyl-[acyl-carrier protein] + H+ + NADPH <=> (R)-3-Hydroxydodecanoyl-[acyl-carrier protein] + NADP+  (cytosol)
   Genes: ECSE_1157
   KEGG R04964; MetaNetX MNXR94942

18. 3-hydroxyacyl-[acyl-carrier-protein] dehydratase (n-C12:0) (3HAD120), EC 2.3.1.85, 4.2.1.58, 4.2.1.60, 2.3.1.86, 4.2.1.61, 4.2.1.59, 2.3.1.-
   (R)-3-Hydroxydodecanoyl-[acyl-carrier protein] => H2O + Trans-Dodec-2-enoyl-[acyl-carrier protein]  (cytosol)
   Genes: ECSE_0179 or ECSE_1015
   KEGG R04965; MetaNetX MNXR94877

19. Enoyl-[acyl-carrier-protein] reductase (NADH) (n-C12:0) (EAR120x), EC 2.3.1.-
   H+ + NADH + Trans-Dodec-2-enoyl-[acyl-carrier protein] => Dodecanoyl-ACP (n-C12:0ACP) + NAD+  (cytosol)
   Genes: ECSE_1340
   MetaNetX MNXR97847

20. 3-oxoacyl-[acyl-carrier-protein] synthase (n-C14:0) (3OAS140), EC 2.3.1.86
   Dodecanoyl-ACP (n-C12:0ACP) + H+ + Malonyl-[acyl-carrier protein] => 3-Oxotetradecanoyl-[acyl-carrier protein] + Acyl carrier protein + CO2  (cytosol)
   Genes: ECSE_2632 or ECSE_1159
   MetaNetX MNXR94957

21. 3-oxoacyl-[acyl-carrier-protein] reductase (n-C14:0) (3OAR140), EC 2.3.1.86, 2.3.1.-, 2.3.1.85, 1.1.1.100
   3-Oxotetradecanoyl-[acyl-carrier protein] + H+ + NADPH <=> (R)-3-Hydroxytetradecanoyl-[acyl-carrier protein] + NADP+  (cytosol)
   Genes: ECSE_1157
   KEGG R04566; MetaNetX MNXR94944

22. 3-hydroxyacyl-[acyl-carrier-protein] dehydratase (n-C14:0) (3HAD140), EC 2.3.1.85, 2.3.1.86, 4.2.1.61, 4.2.1.59, 2.3.1.-
   (R)-3-Hydroxytetradecanoyl-[acyl-carrier protein] => H2O + Trans-Tetradec-2-enoyl-[acyl-carrier protein]  (cytosol)
   Genes: ECSE_1015 or ECSE_0179
   KEGG R04568; MetaNetX MNXR94879

23. Enoyl-[acyl-carrier-protein] reductase (NADH) (n-C14:0) (EAR140x), EC 2.3.1.-
   H+ + NADH + Trans-Tetradec-2-enoyl-[acyl-carrier protein] => Myristoyl-ACP (n-C14:0ACP) + NAD+  (cytosol)
   Genes: ECSE_1340
   MetaNetX MNXR97851

24. 3-oxoacyl-[acyl-carrier-protein] synthase (n-C16:0) (3OAS160), EC 2.3.1.86
   H+ + Malonyl-[acyl-carrier protein] + Myristoyl-ACP (n-C14:0ACP) => 3-Oxohexadecanoyl-[acyl-carrier protein] + Acyl carrier protein + CO2  (cytosol)
   Genes: ECSE_2632 or ECSE_1159
   MetaNetX MNXR94959

25. 3-oxoacyl-[acyl-carrier-protein] reductase (n-C16:0) (3OAR160), EC 2.3.1.86, 2.3.1.-, 2.3.1.85, 1.1.1.100
   3-Oxohexadecanoyl-[acyl-carrier protein] + H+ + NADPH <=> R-3-hydroxypalmitoyl-[acyl-carrier protein] + NADP+  (cytosol)
   Genes: ECSE_1157
   KEGG R04543; MetaNetX MNXR94946

26. 3-hydroxyacyl-[acyl-carrier-protein] dehydratase (n-C16:0) (3HAD160), EC 2.3.1.85, 2.3.1.86, 4.2.1.61, 4.2.1.59, 2.3.1.-
   R-3-hydroxypalmitoyl-[acyl-carrier protein] => H2O + Trans-Hexadec-2-enoyl-[acyl-carrier protein]  (cytosol)
   Genes: ECSE_1015 or ECSE_0179
   KEGG R04544; MetaNetX MNXR94881

27. Enoyl-[acyl-carrier-protein] reductase (NADH) (n-C16:0) (EAR160x), EC 1.3.1.9
   H+ + NADH + Trans-Hexadec-2-enoyl-[acyl-carrier protein] => NAD+ + Palmitoyl-ACP (n-C16:0ACP)  (cytosol)
   Genes: ECSE_1340
   MetaNetX MNXR97855

28. 3-oxoacyl-[acyl-carrier-protein] synthase (n-C18:0) (3OAS180), EC 2.3.1.41
   H+ + Malonyl-[acyl-carrier protein] + Palmitoyl-ACP (n-C16:0ACP) => 3-Oxooctadecanoyl-[acyl-carrier protein] + Acyl carrier protein + CO2  (cytosol)
   Genes: ECSE_1159 or ECSE_2632
   MetaNetX MNXR94961

29. 3-oxoacyl-[acyl-carrier-protein] reductase (n-C18:0) (3OAR180), EC 1.1.1.100
   3-Oxooctadecanoyl-[acyl-carrier protein] + H+ + NADPH <=> (R)-3-Hydroxyoctadecanoyl-[acyl-carrier protein] + NADP+  (cytosol)
   Genes: ECSE_1157
   MetaNetX MNXR94948

30. 3-hydroxyacyl-[acyl-carrier-protein] dehydratase (n-C18:0) (3HAD180), EC 4.2.1.61, 4.2.1.-, 2.3.1.-
   (R)-3-Hydroxyoctadecanoyl-[acyl-carrier protein] => H2O + Trans-octadec-2-enoyl-[acyl-carrier protein]  (cytosol)
   Genes: ECSE_1015 or ECSE_0179
   KEGG R07764; MetaNetX MNXR94883

31. Enoyl-[acyl-carrier-protein] reductase (NADH) (n-C18:0) (EAR180x), EC 1.3.1.9
   H+ + NADH + Trans-octadec-2-enoyl-[acyl-carrier protein] => NAD+ + Octadecanoyl-ACP (n-C18:0ACP)  (cytosol)
   Genes: ECSE_1340
   MetaNetX MNXR97859

32. Enoyl-[acyl-carrier-protein] reductase (NADPH) (n-C18:0) (EAR180y), EC 1.3.1.10
   H+ + NADPH + Trans-octadec-2-enoyl-[acyl-carrier protein] => NADP+ + Octadecanoyl-ACP (n-C18:0ACP)  (cytosol)
   Genes: ECSE_1340
   MetaNetX MNXR97860

33. Acyl-[acyl-carrier-protein] synthetase (n-C14:0) (AACPS1), EC 6.2.1.20
   Acyl carrier protein + ATP + Tetradecanoate (n-C14:0) => AMP + Myristoyl-ACP (n-C14:0ACP) + Diphosphate  (cytosol)
   Genes: ECSE_3093 and ECSE_1158
   MetaNetX MNXR95138

34. Fatty-acyl-ACP hydrolase (FA140ACPHi), EC 3.1.2.14
   H2O + Myristoyl-ACP (n-C14:0ACP) => Acyl carrier protein + H+ + Tetradecanoate (n-C14:0)  (cytosol)
   Genes: ECSE_0425
   MetaNetX MNXR99089

35. Acyl-[acyl-carrier-protein] synthetase  (n-C14:1) (AACPS2), EC 6.2.1.20
   Acyl carrier protein + ATP + Tetradecenoate (n-C14:1) => AMP + Diphosphate + Cis-tetradec-7-enoyl-[acyl-carrier protein] (n-C14:1)  (cytosol)
   Genes: ECSE_3093 and ECSE_1158
   MetaNetX MNXR95141

36. 3-oxoacyl-[acyl-carrier-protein] synthase (n-C16:1) (3OAS161), EC 2.3.1.41
   H+ + Malonyl-[acyl-carrier protein] + Cis-tetradec-7-enoyl-[acyl-carrier protein] (n-C14:1) => 3-oxo-cis-palm-9-eoyl-[acyl-carrier protein] + Acyl carrier protein + CO2  (cytosol)
   Genes: ECSE_2632
   MetaNetX MNXR94960

37. 3-oxoacyl-[acyl-carrier-protein] reductase (n-C16:1) (3OAR161), EC 1.1.1.100
   3-oxo-cis-palm-9-eoyl-[acyl-carrier protein] + H+ + NADPH => (R)-3-hydroxy-cis-palm-9-eoyl-[acyl-carrier protein] + NADP+  (cytosol)
   Genes: ECSE_1157
   MetaNetX MNXR94947

38. 3-hydroxyacyl-[acyl-carrier-protein] dehydratase (n-C16:1) (3HAD161), EC 4.2.1.61
   (R)-3-hydroxy-cis-palm-9-eoyl-[acyl-carrier protein] => H2O + Trans-3-cis-9-palmitoleoyl-[acyl-carrier protein]  (cytosol)
   Genes: ECSE_0179 or ECSE_1015
   MetaNetX MNXR94882

39. Enoyl-[acyl-carrier-protein] reductase (NADH) (n-C16:1) (EAR161x), EC 1.3.1.9
   H+ + NADH + Trans-3-cis-9-palmitoleoyl-[acyl-carrier protein] => Cis-hexadec-9-enoyl-[acyl-carrier protein] (n-C16:1) + NAD+  (cytosol)
   Genes: ECSE_1340
   MetaNetX MNXR97857

40. 3-oxoacyl-[acyl-carrier-protein] synthase (n-C18:1) (3OAS181), EC 2.3.1.179
   H+ + Cis-hexadec-9-enoyl-[acyl-carrier protein] (n-C16:1) + Malonyl-[acyl-carrier protein] => 3-oxo-cis-vacc-11-enoyl-[acyl-carrier protein] + Acyl carrier protein + CO2  (cytosol)
   Genes: ECSE_1159
   MetaNetX MNXR94962

41. 3-oxoacyl-[acyl-carrier-protein] reductase (n-C18:1) (3OAR181), EC 1.1.1.100
   3-oxo-cis-vacc-11-enoyl-[acyl-carrier protein] + H+ + NADPH => (R)-3-hydroxy-cis-vacc-11-enoyl-[acyl-carrier protein] + NADP+  (cytosol)
   Genes: ECSE_1157
   MetaNetX MNXR94949

42. 3-hydroxyacyl-[acyl-carrier-protein] dehydratase (n-C18:1) (3HAD181), EC 4.2.1.61
   (R)-3-hydroxy-cis-vacc-11-enoyl-[acyl-carrier protein] => H2O + Trans-3-cis-11-vacceoyl-[acyl-carrier protein]  (cytosol)
   Genes: ECSE_1015 or ECSE_0179
   MetaNetX MNXR94884

43. Enoyl-[acyl-carrier-protein] reductase (NADH) (n-C18:1) (EAR181x), EC 1.3.1.9
   H+ + NADH + Trans-3-cis-11-vacceoyl-[acyl-carrier protein] => NAD+ + Cis-octadec-11-enoyl-[acyl-carrier protein] (n-C18:1)  (cytosol)
   Genes: ECSE_1340
   MetaNetX MNXR97861

44. Enoyl-[acyl-carrier-protein] reductase (NADPH) (n-C18:1) (EAR181y), EC 1.3.1.10
   H+ + NADPH + Trans-3-cis-11-vacceoyl-[acyl-carrier protein] => NADP+ + Cis-octadec-11-enoyl-[acyl-carrier protein] (n-C18:1)  (cytosol)
   Genes: ECSE_1340
   MetaNetX MNXR97862

45. Acyl-[acyl-carrier-protein] synthetase  (n-C16:0) (AACPS3), EC 6.2.1.20
   Acyl carrier protein + ATP + Hexadecanoate (n-C16:0) => AMP + Palmitoyl-ACP (n-C16:0ACP) + Diphosphate  (cytosol)
   Genes: ECSE_3093 and ECSE_1158
   MetaNetX MNXR95142

46. Fatty-acyl-ACP hydrolase (FA160ACPHi), EC 3.1.2.14
   H2O + Palmitoyl-ACP (n-C16:0ACP) => Acyl carrier protein + H+ + Hexadecanoate (n-C16:0)  (cytosol)
   Genes: ECSE_0425
   MetaNetX MNXR99097

47. Acyl-[acyl-carrier-protein] synthetase  (n-C16:1) (AACPS4)
   Acyl carrier protein + ATP + Hexadecenoate (n-C16:1) => AMP + Cis-hexadec-9-enoyl-[acyl-carrier protein] (n-C16:1) + Diphosphate  (cytosol)
   Genes: ECSE_3093 and ECSE_1158
   MetaNetX MNXR95143

48. Fatty-acyl-ACP hydrolase (FA161ACPHi), EC 3.1.2.14
   H2O + Cis-hexadec-9-enoyl-[acyl-carrier protein] (n-C16:1) => Acyl carrier protein + H+ + Hexadecenoate (n-C16:1)  (cytosol)
   Genes: ECSE_0425
   MetaNetX MNXR99103

49. Acyl-[acyl-carrier-protein] synthetase  (n-C18:1) (AACPS5)
   Acyl carrier protein + ATP + Octadecenoate (n-C18:1) => AMP + Cis-octadec-11-enoyl-[acyl-carrier protein] (n-C18:1) + Diphosphate  (cytosol)
   Genes: ECSE_3093 and ECSE_1158
   MetaNetX MNXR95144

50. Acyl-[acyl-carrier-protein] synthetase  (n-C18:0) (AACPS6), EC 6.2.1.20
   Acyl carrier protein + ATP + Octadecanoate (n-C18:0) => AMP + Octadecanoyl-ACP (n-C18:0ACP) + Diphosphate  (cytosol)
   Genes: ECSE_3093 and ECSE_1158
   MetaNetX MNXR95145

51. Acyl-[acyl-carrier-protein] synthetase  (n-C12:0) (AACPS7), EC 6.2.1.
   Acyl carrier protein + ATP + Dodecanoate (n-C12:0) => AMP + Dodecanoyl-ACP (n-C12:0ACP) + Diphosphate  (cytosol)
   Genes: ECSE_3093 and ECSE_1158
   MetaNetX MNXR95146

52. Fatty-acyl-ACP hydrolase (FA120ACPHi), EC 3.1.2.21
   Dodecanoyl-ACP (n-C12:0ACP) + H2O => Acyl carrier protein + Dodecanoate (n-C12:0) + H+  (cytosol)
   Genes: ECSE_0425
   MetaNetX MNXR99087

53. Acyl-[acyl-carrier-protein] synthetase  (n-C10:0) (AACPS8), EC 6.2.1.20
   Acyl carrier protein + ATP + Decanoate (n-C10:0) => AMP + Decanoyl-ACP (n-C10:0ACP) + Diphosphate  (cytosol)
   Genes: ECSE_3093 and ECSE_1158
   MetaNetX MNXR95147

54. Fatty-acyl-ACP hydrolase (FA100ACPHi), EC 3.1.2.21
   Decanoyl-ACP (n-C10:0ACP) + H2O => Acyl carrier protein + Decanoate (n-C10:0) + H+  (cytosol)
   Genes: ECSE_0425
   MetaNetX MNXR99086

55. Acyl-[acyl-carrier-protein] synthetase  (n-C8:0) (AACPS9), EC 6.2.1.
   Acyl carrier protein + ATP + Octanoate (n-C8:0) => AMP + Octanoyl-ACP (n-C8:0ACP) + Diphosphate  (cytosol)
   Genes: ECSE_3093 and ECSE_1158
   MetaNetX MNXR95148

56. Fatty-acyl-ACP hydrolase (FA80ACPHi), EC 3.1.2.21
   H2O + Octanoyl-ACP (n-C8:0ACP) => Acyl carrier protein + H+ + Octanoate (n-C8:0)  (cytosol)
   Genes: ECSE_0425
   MetaNetX MNXR99125

57. Enoyl-[acyl-carrier-protein] reductase (NADPH) (n-C16:1) (EAR161y), EC 1.3.1.10
   H+ + NADPH + Trans-3-cis-9-palmitoleoyl-[acyl-carrier protein] => Cis-hexadec-9-enoyl-[acyl-carrier protein] (n-C16:1) + NADP+  (cytosol)
   Genes: ECSE_1340
   MetaNetX MNXR97858

58. Fatty-acyl-ACP hydrolase (FA141ACPHi), EC 3.1.2.14
   H2O + Cis-tetradec-7-enoyl-[acyl-carrier protein] (n-C14:1) => Acyl carrier protein + H+ + Tetradecenoate (n-C14:1)  (cytosol)
   Genes: ECSE_0425
   MetaNetX MNXR99093

59. Enoyl-[acyl-carrier-protein] reductase (NADPH) (n-C16:0) (EAR160y), EC 1.3.1.10
   H+ + NADPH + Trans-Hexadec-2-enoyl-[acyl-carrier protein] => NADP+ + Palmitoyl-ACP (n-C16:0ACP)  (cytosol)
   Genes: ECSE_1340
   MetaNetX MNXR97856

60. Enoyl-[acyl-carrier-protein] reductase (NADPH) (n-C14:0) (EAR140y), EC 2.3.1.86
   H+ + NADPH + Trans-Tetradec-2-enoyl-[acyl-carrier protein] => Myristoyl-ACP (n-C14:0ACP) + NADP+  (cytosol)
   Genes: ECSE_1340
   MetaNetX MNXR97852

61. Enoyl-[acyl-carrier-protein] reductase (NADPH) (n-C12:0) (EAR120y), EC 2.3.1.86
   H+ + NADPH + Trans-Dodec-2-enoyl-[acyl-carrier protein] => Dodecanoyl-ACP (n-C12:0ACP) + NADP+  (cytosol)
   Genes: ECSE_1340
   MetaNetX MNXR97848

62. Enoyl-[acyl-carrier-protein] reductase (NADPH) (n-C10:0) (EAR100y), EC 2.3.1.86
   H+ + NADPH + Trans-Dec-2-enoyl-[acyl-carrier protein] => Decanoyl-ACP (n-C10:0ACP) + NADP+  (cytosol)
   Genes: ECSE_1340
   MetaNetX MNXR97846

63. Trans-2-decenoyl-ACP isomerase (T2DECAI)
   Trans-Dec-2-enoyl-[acyl-carrier protein] <=> Cis-dec-3-enoyl-[acyl-carrier protein] (n-C10:1)  (cytosol)
   Genes: ECSE_1015
   MetaNetX MNXR104659

64. 3-oxoacyl-[acyl-carrier-protein] synthase (n-C12:1) (3OAS121), EC 2.3.1.41
   Cis-dec-3-enoyl-[acyl-carrier protein] (n-C10:1) + H+ + Malonyl-[acyl-carrier protein] => 3-oxo-cis-dodec-5-enoyl-[acyl-carrier protein] + Acyl carrier protein + CO2  (cytosol)
   Genes: ECSE_2632
   MetaNetX MNXR94956

65. 3-oxoacyl-[acyl-carrier-protein] reductase (n-C12:1) (3OAR121), EC 1.1.1.100
   3-oxo-cis-dodec-5-enoyl-[acyl-carrier protein] + H+ + NADPH => (R)-3-hydroxy-cis-dodec-5-enoyl-[acyl-carrier protein] + NADP+  (cytosol)
   Genes: ECSE_1157
   MetaNetX MNXR94943

66. 3-hydroxyacyl-[acyl-carrier-protein] dehydratase (n-C12:1) (3HAD121), EC 4.2.1.61
   (R)-3-hydroxy-cis-dodec-5-enoyl-[acyl-carrier protein] => H2O + Trans-3-cis-5-dodecenoyl-[acyl-carrier protein]  (cytosol)
   Genes: ECSE_0179 or ECSE_1015
   MetaNetX MNXR94878

67. Enoyl-[acyl-carrier-protein] reductase (NADH) (n-C12:1) (EAR121x), EC 1.3.1.9
   H+ + NADH + Trans-3-cis-5-dodecenoyl-[acyl-carrier protein] => Cis-dodec-5-enoyl-[acyl-carrier protein] (n-C12:1) + NAD+  (cytosol)
   Genes: ECSE_1340
   MetaNetX MNXR97849

68. 3-oxoacyl-[acyl-carrier-protein] synthase (n-C14:1) (3OAS141), EC 2.3.1.41
   Cis-dodec-5-enoyl-[acyl-carrier protein] (n-C12:1) + H+ + Malonyl-[acyl-carrier protein] => 3-oxo-cis-myristol-7-eoyl-[acyl-carrier protein] + Acyl carrier protein + CO2  (cytosol)
   Genes: ECSE_2632
   MetaNetX MNXR94958

69. 3-oxoacyl-[acyl-carrier-protein] reductase (n-C14:1) (3OAR141), EC 1.1.1.100
   3-oxo-cis-myristol-7-eoyl-[acyl-carrier protein] + H+ + NADPH => (R)-3-hydroxy-cis-myristol-7-eoyl-[acyl-carrier protein] + NADP+  (cytosol)
   Genes: ECSE_1157
   MetaNetX MNXR94945

70. 3-hydroxyacyl-[acyl-carrier-protein] dehydratase (n-C14:1) (3HAD141), EC 4.2.1.61
   (R)-3-hydroxy-cis-myristol-7-eoyl-[acyl-carrier protein] => H2O + Trans-3-cis-7-myristoleoyl-[acyl-carrier protein]  (cytosol)
   Genes: ECSE_1015 or ECSE_0179
   MetaNetX MNXR94880

71. Enoyl-[acyl-carrier-protein] reductase (NADH) (n-C14:1) (EAR141x), EC 1.3.1.9
   H+ + NADH + Trans-3-cis-7-myristoleoyl-[acyl-carrier protein] => NAD+ + Cis-tetradec-7-enoyl-[acyl-carrier protein] (n-C14:1)  (cytosol)
   Genes: ECSE_1340
   MetaNetX MNXR97853

72. Enoyl-[acyl-carrier-protein] reductase (NADPH) (n-C14:1) (EAR141y), EC 1.3.1.10
   H+ + NADPH + Trans-3-cis-7-myristoleoyl-[acyl-carrier protein] => NADP+ + Cis-tetradec-7-enoyl-[acyl-carrier protein] (n-C14:1)  (cytosol)
   Genes: ECSE_1340
   MetaNetX MNXR97854

73. Enoyl-[acyl-carrier-protein] reductase (NADPH) (n-C12:1) (EAR121y), EC 1.3.1.10
   H+ + NADPH + Trans-3-cis-5-dodecenoyl-[acyl-carrier protein] => Cis-dodec-5-enoyl-[acyl-carrier protein] (n-C12:1) + NADP+  (cytosol)
   Genes: ECSE_1340
   MetaNetX MNXR97850

74. Enoyl-[acyl-carrier-protein] reductase (NADPH) (n-C8:0) (EAR80y), EC 2.3.1.86
   H+ + NADPH + Trans-Oct-2-enoyl-[acyl-carrier protein] => NADP+ + Octanoyl-ACP (n-C8:0ACP)  (cytosol)
   Genes: ECSE_1340
   MetaNetX MNXR97868

75. Enoyl-[acyl-carrier-protein] reductase (NADPH) (n-C6:0) (EAR60y), EC 2.3.1.86
   H+ + NADPH + Trans-Hex-2-enoyl-[acyl-carrier protein] => Hexanoyl-ACP (n-C6:0ACP) + NADP+  (cytosol)
   Genes: ECSE_1340
   MetaNetX MNXR97866

76. Enoyl-[acyl-carrier-protein] reductase (NADPH) (n-C4:0) (EAR40y), EC 2.3.1.86
   But-2-enoyl-[acyl-carrier protein] + H+ + NADPH => Butyryl-ACP (n-C4:0ACP) + NADP+  (cytosol)
   Genes: ECSE_1340
   MetaNetX MNXR97864

77. D-alanine-D-alanine ligase (reversible) (ALAALAr), EC 6.3.2.4
   2 D-Alanine + ATP <=> ADP + D-Alanyl-D-alanine + H+ + Phosphate  (cytosol)
   Genes: ECSE_0401 or ECSE_0094
   Rhea 11226, 11224; KEGG R01150; MetaNetX MNXR95678

78. UDP-N-acetylmuramoyl-L-alanyl-D-glutamyl-meso-2,6-diaminopimeloyl-D-alanyl-D-alanine synthetase (UGMDDS), EC 6.3.2.10
   D-Alanyl-D-alanine + ATP + UDP-N-acetylmuramoyl-L-alanyl-D-gamma-glutamyl-meso-2,6-diaminopimelate => ADP + H+ + Phosphate + UDP-N-acetylmuramoyl-L-alanyl-D-glutamyl-meso-2,6-diaminopimeloyl-D-alanyl-D-alanine  (cytosol)
   Genes: ECSE_0088
   MetaNetX MNXR105094

79. Phospho-N-acetylmuramoyl-pentapeptide-transferase (meso-2,6-diaminopimelate) (PAPPT3), EC 2.7.8.13
   Undecaprenyl phosphate + UDP-N-acetylmuramoyl-L-alanyl-D-glutamyl-meso-2,6-diaminopimeloyl-D-alanyl-D-alanine => Undecaprenyl-diphospho-N-acetylmuramoyl-L-alanyl-D-glutamyl-meso-2,6-diaminopimeloyl-D-alanyl-D-alanine + UMP  (cytosol)
   Genes: ECSE_0089
   MetaNetX MNXR102373

80. UDP-N-acetylglucosamine-N-acetylmuramyl-(pentapeptide)pyrophosphoryl-undecaprenol N-acetylglucosamine transferase (UAGPT3), EC 2.4.1.227
   UDP-N-acetyl-D-glucosamine + Undecaprenyl-diphospho-N-acetylmuramoyl-L-alanyl-D-glutamyl-meso-2,6-diaminopimeloyl-D-alanyl-D-alanine => H+ + Undecaprenyl-diphospho-N-acetylmuramoyl-(N-acetylglucosamine)-L-ala-D-glu-meso-2,6-diaminopimeloyl-D-ala-D-ala + UDP  (cytosol)
   Genes: ECSE_0092
   Rhea 31228, 31227; KEGG R05032, R06174; MetaNetX MNXR139325

81. Ethanolamine ammonia-lyase (ETHAAL), EC 4.3.1.7
   Ethanolamine => Acetaldehyde + Ammonium  (cytosol)
   Genes: ECSE_2730 and ECSE_2731
   Rhea 15313, 15314; KEGG R00749; MetaNetX MNXR97968

82. Fatty-acid-CoA ligase (decanoate transport via vectoral Co-A coupling) (FACOAL100t2pp)
   ATP [cytosol] + CoA [cytosol] + Decanoate (n-C10:0) [periplasm] + H+ [periplasm] => AMP [cytosol] + Decanoyl-CoA (n-C10:0CoA) [cytosol] + H+ [cytosol] + Diphosphate [cytosol]
   Genes: ECSE_1979 or ECSE_1825
   MetaNetX MNXR99142

83. Fatty-acid-CoA thioesterase (decanoate) (FACOAE100), EC 3.1.2.2
   Decanoyl-CoA (n-C10:0CoA) + H2O => CoA + Decanoate (n-C10:0) + H+  (cytosol)
   Genes: ECSE_0478
   MetaNetX MNXR99127

84. Fatty-acid-CoA ligase (dodecanoate transport via vectoral Co-A coupling) (FACOAL120t2pp)
   ATP [cytosol] + CoA [cytosol] + Dodecanoate (n-C12:0) [periplasm] + H+ [periplasm] => AMP [cytosol] + Dodecanoyl-CoA (n-C12:0CoA) [cytosol] + H+ [cytosol] + Diphosphate [cytosol]
   Genes: ECSE_1825 or ECSE_1979
   MetaNetX MNXR99144

85. Fatty-acid-CoA thioesterase (dodecanoate) (FACOAE120), EC 3.1.2.2
   Dodecanoyl-CoA (n-C12:0CoA) + H2O => CoA + Dodecanoate (n-C12:0) + H+  (cytosol)
   Genes: ECSE_0478
   MetaNetX MNXR99128

86. Fatty-acid-CoA ligase (tetradecanoate transport via vectoral Co-A coupling) (FACOAL140t2pp)
   ATP [cytosol] + CoA [cytosol] + H+ [periplasm] + Tetradecanoate (n-C14:0) [periplasm] => AMP [cytosol] + H+ [cytosol] + Diphosphate [cytosol] + Tetradecanoyl-CoA (n-C14:0CoA) [cytosol]
   Genes: ECSE_1825 or ECSE_1979
   MetaNetX MNXR99147

87. Fatty-acid-CoA thioesterase (tetradecanoate) (FACOAE140), EC 3.1.2.2
   H2O + Tetradecanoyl-CoA (n-C14:0CoA) => CoA + H+ + Tetradecanoate (n-C14:0)  (cytosol)
   Genes: ECSE_0478
   MetaNetX MNXR99129

88. Fatty-acid-CoA ligase (tetradecenoate transport via vectoral Co-A coupling) (FACOAL141t2pp)
   ATP [cytosol] + CoA [cytosol] + H+ [periplasm] + Tetradecenoate (n-C14:1) [periplasm] => AMP [cytosol] + H+ [cytosol] + Diphosphate [cytosol] + Tetradecenoyl-CoA (n-C14:1CoA) [cytosol]
   Genes: ECSE_1825 or ECSE_1979
   MetaNetX MNXR99149

89. Fatty-acid-CoA thioesterase (tetradecenoate) (FACOAE141)
   H2O + Tetradecenoyl-CoA (n-C14:1CoA) => CoA + H+ + Tetradecenoate (n-C14:1)  (cytosol)
   Genes: ECSE_0478
   MetaNetX MNXR99130

90. Fatty-acid-CoA ligase (hexadecanoate transport via vectoral Co-A coupling) (FACOAL160t2pp)
   ATP [cytosol] + CoA [cytosol] + H+ [periplasm] + Hexadecanoate (n-C16:0) [periplasm] => AMP [cytosol] + H+ [cytosol] + Palmitoyl-CoA (n-C16:0CoA) [cytosol] + Diphosphate [cytosol]
   Genes: ECSE_1825 or ECSE_1979
   Rhea 51716, 51719; MetaNetX MNXR99155

91. Fatty-acid-CoA thioesterase (hexadecanoate) (FACOAE160), EC 3.1.2.22, 3.1.2.2
   H2O + Palmitoyl-CoA (n-C16:0CoA) => CoA + H+ + Hexadecanoate (n-C16:0)  (cytosol)
   Genes: ECSE_0478
   Rhea 16648, 16645; KEGG R01274; MetaNetX MNXR99131

92. Fatty-acid-CoA ligase (hexadecenoate transport via vectoral Co-A coupling) (FACOAL161t2pp)
   ATP [cytosol] + CoA [cytosol] + H+ [periplasm] + Hexadecenoate (n-C16:1) [periplasm] => AMP [cytosol] + H+ [cytosol] + Hexadecenoyl-CoA (n-C16:1CoA) [cytosol] + Diphosphate [cytosol]
   Genes: ECSE_1979 or ECSE_1825
   MetaNetX MNXR99158

93. Fatty-acid-CoA thioesterase (hexadecenoate) (FACOAE161)
   H2O + Hexadecenoyl-CoA (n-C16:1CoA) => CoA + H+ + Hexadecenoate (n-C16:1)  (cytosol)
   Genes: ECSE_0478
   MetaNetX MNXR99132

94. Fatty-acid-CoA ligase (octadecanoate transport via vectoral Co-A coupling) (FACOAL180t2pp)
   ATP [cytosol] + CoA [cytosol] + H+ [periplasm] + Octadecanoate (n-C18:0) [periplasm] => AMP [cytosol] + H+ [cytosol] + Diphosphate [cytosol] + Stearoyl-CoA (n-C18:0CoA) [cytosol]
   Genes: ECSE_1825 or ECSE_1979
   Rhea 51723, 51720; MetaNetX MNXR99167

95. Fatty-acid-CoA thioesterase (octadecanoate) (FACOAE180), EC 3.1.2.2
   H2O + Stearoyl-CoA (n-C18:0CoA) => CoA + H+ + Octadecanoate (n-C18:0)  (cytosol)
   Genes: ECSE_0478
   Rhea 30142, 30140; KEGG R08174; MetaNetX MNXR99133

96. Fatty-acid-CoA ligase (octadecenoate transport via vectoral Co-A coupling) (FACOAL181t2pp)
   ATP [cytosol] + CoA [cytosol] + H+ [periplasm] + Octadecenoate (n-C18:1) [periplasm] => AMP [cytosol] + H+ [cytosol] + Octadecenoyl-CoA (n-C18:1CoA) [cytosol] + Diphosphate [cytosol]
   Genes: ECSE_1979 or ECSE_1825
   MetaNetX MNXR99173

97. Fatty-acid-CoA thioesterase (octadecenoate) (FACOAE181)
   H2O + Octadecenoyl-CoA (n-C18:1CoA) => CoA + H+ + Octadecenoate (n-C18:1)  (cytosol)
   Genes: ECSE_0478
   MetaNetX MNXR99134

98. Fatty-acid-CoA ligase (hexanoate transport via vectoral Co-A coupling) (FACOAL60t2pp)
   ATP [cytosol] + CoA [cytosol] + H+ [periplasm] + Hexanoate (n-C6:0) [periplasm] => AMP [cytosol] + H+ [cytosol] + Hexanoyl-CoA (n-C6:0CoA) [cytosol] + Diphosphate [cytosol]
   Genes: ECSE_1979 or ECSE_1825
   MetaNetX MNXR99204

99. Fatty-acid-CoA thioesterase (hexanoate) (FACOAE60)
   H2O + Hexanoyl-CoA (n-C6:0CoA) => CoA + H+ + Hexanoate (n-C6:0)  (cytosol)
   Genes: ECSE_0478
   MetaNetX MNXR99139

100. Fatty-acid-CoA ligase (octanoate transport via vectoral Co-A coupling) (FACOAL80t2pp)
   ATP [cytosol] + CoA [cytosol] + H+ [periplasm] + Octanoate (n-C8:0) [periplasm] => AMP [cytosol] + H+ [cytosol] + Octanoyl-CoA (n-C8:0CoA) [cytosol] + Diphosphate [cytosol]
   Genes: ECSE_1979 or ECSE_1825
   Rhea 51824, 51825; MetaNetX MNXR99206

101. Fatty-acid-CoA thioesterase (octanoate) (FACOAE80)
   H2O + Octanoyl-CoA (n-C8:0CoA) => CoA + H+ + Octanoate (n-C8:0)  (cytosol)
   Genes: ECSE_0478
   Rhea 30143, 30144; MetaNetX MNXR99140

102. Glucosamine-1-phosphate N-acetyltransferase (G1PACT), EC 2.3.1.4, 2.3.1.157
   Acetyl-CoA + D-Glucosamine 1-phosphate => N-Acetyl-D-glucosamine 1-phosphate + CoA + H+  (cytosol)
   Genes: ECSE_4020
   MetaNetX MNXR99841

103. UDP-N-acetylglucosamine diphosphorylase (UAGDP), EC 2.7.7.23
   N-Acetyl-D-glucosamine 1-phosphate + H+ + UTP => Diphosphate + UDP-N-acetyl-D-glucosamine  (cytosol)
   Genes: ECSE_4020
   MetaNetX MNXR105033

104. UDP-N-acetylglucosamine:undecaprenylphosphate N-acetylglucosamine -1-phosphate transferase (ACGAMT)
   UDP-N-acetyl-D-glucosamine + Undecaprenyl phosphate => UMP + Undecaprenyl diphospho N-acetyl-glucosamine  (cytosol)
   Genes: ECSE_4067
   MetaNetX MNXR95251

105. UDP-N-acetyl-D-mannosaminuronic acid transferase (ACMAMUT), EC 2.4.1.180
   UDP-N-acetyl-D-mannosaminouronate + Undecaprenyl diphospho N-acetyl-glucosamine => H+ + UDP + Undecaprenyl-diphospho-N-acetylglucosamine-N-acetylmannosaminuronate  (cytosol)
   Genes: ECSE_4078
   Rhea 28367, 28369; KEGG R04477; MetaNetX MNXR95274

106. DTDP-N-4-acetamido-4,6-dideoxy-D-galactose transferase (AADDGT), EC 2.4.1.325
   DTDP-4-acetamido-4,6-dideoxy-D-galactose + Undecaprenyl-diphospho-N-acetylglucosamine-N-acetylmannosaminuronate => DTDP + H+ + Undecaprenyl-diphospho N-acetylglucosamine-N-acetylmannosaminuronate-N-acetamido-4,6-dideoxy-D-galactose  (cytosol)
   Genes: ECSE_4076
   MetaNetX MNXR95151

107. UDP-N-acetylglucosamine 2-epimerase (UAG2E), EC 5.1.3.14
   UDP-N-acetyl-D-glucosamine <=> UDP-N-acetyl-D-mannosamine  (cytosol)
   Genes: ECSE_4069
   Rhea 17214, 17215; KEGG R00420; MetaNetX MNXR141025

108. UDP-N-acetyl-D-mannosamine oxidoreductase (UACMAMO), EC 1.1.1.336
   H2O + 2 NAD+ + UDP-N-acetyl-D-mannosamine => 3 H+ + 2 NADH + UDP-N-acetyl-D-mannosaminouronate  (cytosol)
   Genes: ECSE_4070
   Rhea 25782, 25780; KEGG R03317; MetaNetX MNXR141283

109. UDP-N-acetylglucosamine 1-carboxyvinyltransferase (UAGCVT), EC 2.5.1.7
   Phosphoenolpyruvate + UDP-N-acetyl-D-glucosamine => Phosphate + UDP-N-acetyl-3-O-(1-carboxyvinyl)-D-glucosamine  (cytosol)
   Genes: ECSE_3473
   Rhea 18681, 18682; KEGG R00660; MetaNetX MNXR105032

110. UDP-N-acetylenolpyruvoylglucosamine reductase (UAPGR), EC 1.3.1.98
   H+ + NADPH + UDP-N-acetyl-3-O-(1-carboxyvinyl)-D-glucosamine => NADP+ + UDP-N-acetylmuramate  (cytosol)
   Genes: ECSE_4263
   Rhea 12251, 12250; KEGG R03192; MetaNetX MNXR141027

111. UDP-N-acetylmuramoyl-L-alanine synthetase (UAMAS), EC 6.3.2.8
   L-Alanine + ATP + UDP-N-acetylmuramate => ADP + H+ + Phosphate + UDP-N-acetylmuramoyl-L-alanine  (cytosol)
   Genes: ECSE_0093
   Rhea 23372, 23374; KEGG R03193; MetaNetX MNXR141024

112. UDP-N-acetylmuramoyl-L-alanyl-D-glutamate synthetase (UAMAGS), EC 6.3.2.9
   ATP + D-Glutamate + UDP-N-acetylmuramoyl-L-alanine => ADP + H+ + Phosphate + UDP-N-acetylmuramoyl-L-alanyl-D-glutamate  (cytosol)
   Genes: ECSE_0090
   Rhea 16430, 16429; KEGG R02783; MetaNetX MNXR105038

113. UDP-N-acetylmuramoyl-L-alanyl-D-glutamyl-meso-2,6-diaminopimelate synthetase (UAAGDS), EC 6.3.2.13
   Meso-2,6-Diaminoheptanedioate + ATP + UDP-N-acetylmuramoyl-L-alanyl-D-glutamate => ADP + H+ + Phosphate + UDP-N-acetylmuramoyl-L-alanyl-D-gamma-glutamyl-meso-2,6-diaminopimelate  (cytosol)
   Genes: ECSE_0087
   MetaNetX MNXR105013

114. Glucose-1-phosphate thymidylyltransferase (G1PTT), EC 2.7.7.24
   DTTP + D-Glucose 1-phosphate + H+ => DTDPglucose + Diphosphate  (cytosol)
   Genes: ECSE_4072
   Rhea 15226, 15227; KEGG R02328; MetaNetX MNXR99846

115. DTDPglucose 4,6-dehydratase (TDPGDH), EC 4.2.1.46
   DTDPglucose => DTDP-4-dehydro-6-deoxy-D-glucose + H2O  (cytosol)
   Genes: ECSE_4071
   Rhea 17221, 17222; KEGG R06513; MetaNetX MNXR104761

116. DTDP-4-amino-4,6-dideoxy-D-glucose transaminase (TDPAGTA), EC 2.6.1.59
   DTDP-4-dehydro-6-deoxy-D-glucose + L-Glutamate => 2-Oxoglutarate + DTDP-4-amino-4,6-dideoxy-D-galactose  (cytosol)
   Genes: ECSE_4074
   Rhea 28633, 28632; KEGG R04438; MetaNetX MNXR104758

117. DTDP-4-amino-4,6-dideoxy-D-glucose acetyltransferase (TDPADGAT), EC 2.3.1.210
   Acetyl-CoA + DTDP-4-amino-4,6-dideoxy-D-galactose => CoA + DTDP-4-acetamido-4,6-dideoxy-D-galactose + H+  (cytosol)
   Genes: ECSE_4073
   Rhea 34445, 34443; KEGG R10142; MetaNetX MNXR104757

118. Glutamine-fructose-6-phosphate transaminase (GF6PTA), EC 2.6.1.16
   D-Fructose 6-phosphate + L-Glutamine => D-Glucosamine 6-phosphate + L-Glutamate  (cytosol)
   Genes: ECSE_4019
   MetaNetX MNXR100107

119. Phosphoglucosamine mutase (PGAMT), EC 5.4.2.10
   D-Glucosamine 1-phosphate <=> D-Glucosamine 6-phosphate  (cytosol)
   Genes: ECSE_3460
   Rhea 23427, 23425; KEGG R02060; MetaNetX MNXR102526

120. Glutamate racemase (GLUR), EC 5.1.1.3
   D-Glutamate <=> L-Glutamate  (cytosol)
   Genes: ECSE_4262
   Rhea 12813, 12814; KEGG R00260; MetaNetX MNXR100288

121. UTP-glucose-1-phosphate uridylyltransferase (irreversible) (GALUi), EC 2.7.7.9, 2.7.7.64
   D-Glucose 1-phosphate + H+ + UTP => Diphosphate + UDPglucose  (cytosol)
   Genes: ECSE_1286
   Rhea 19889, 19892; KEGG R00289; MetaNetX MNXR143121

122. UDPglucose 6-dehydrogenase (UDPGD), EC 1.1.1.22
   H2O + 2 NAD+ + UDPglucose => 3 H+ + 2 NADH + UDP-D-glucuronate  (cytosol)
   Genes: ECSE_2302
   Rhea 23598, 23599; KEGG R00286; MetaNetX MNXR141783

123. Myo-inositol 1-phosphatase (MI1PP), EC 3.1.3.25
   H2O + 1D-myo-Inositol 1-phosphate => Myo-Inositol + Phosphate  (cytosol)
   Genes: ECSE_2820
   Rhea 27670, 27671; KEGG R01185; MetaNetX MNXR101570

124. Undecaprenyl-diphosphatase (UDCPDP)
   H2O + Undecaprenyl diphosphate => H+ + Phosphate + Undecaprenyl phosphate  (cytosol)
   Genes: ECSE_0899 or ECSE_1328 or ECSE_3337
   Rhea 17069, 17070; MetaNetX MNXR105042

125. Undecaprenyl phosphate 4-amino-4-deoxy L-arabinose synthase (UPLA4NT)
   Undecaprenyl phosphate + Uridine 5''-diphospho-{beta}-4-deoxy-4-amino-L-arabinose => Undecaprenyl phosphate-4-amino-4-deoxy-L-arabinose + UDP  (cytosol)
   Genes: ECSE_2513
   MetaNetX MNXR105134

126. Undecaprenyl-diphosphatase (periplasm) (UDCPDPpp)
   H2O + Undecaprenyl diphosphate => H+ + Phosphate + Undecaprenyl phosphate  (periplasm)
   Genes: ECSE_1328 or ECSE_3337 or ECSE_0899
   Rhea 17069, 17070; MetaNetX MNXR105042

127. GDP-4-dehydro-6-deoxy-D-mannose epimerase (GDMANE), EC 5
   GDP-4-dehydro-6-deoxy-D-mannose => GDP-4-oxo-L-fucose  (cytosol)
   Genes: ECSE_2326
   MetaNetX MNXR100087

128. GDP-4-oxo-L-fucose reductase (GOFUCR), EC 1.1.1.271
   GDP-4-oxo-L-fucose + H+ + NADPH => GDP-L-fucose + NADP+  (cytosol)
   Genes: ECSE_2326
   MetaNetX MNXR100393

129. GDP-mannose mannosyl hydrolase (GDPMNH)
   GDP-D-mannose + H2O => GDP + H+ + D-Mannose  (cytosol)
   Genes: ECSE_2310
   Rhea 28102, 28104; MetaNetX MNXR100091

130. GDP-mannose phyrophosphatase (GDPMNP), EC 3.6.1.-, 3.6.1.21
   GDP-D-mannose + H2O => GMP + 2 H+ + D-Mannose 1-phosphate  (cytosol)
   Genes: ECSE_2748
   Rhea 27981, 27980; KEGG R00881; MetaNetX MNXR100092

131. Mannose-1-phosphate guanylyltransferase (GDP) (MAN1PT2), EC 2.7.7.22
   GDP + H+ + D-Mannose 1-phosphate => GDP-D-mannose + Phosphate  (cytosol)
   Genes: ECSE_2323
   Rhea 12906, 12908; KEGG R00883; MetaNetX MNXR101376

132. GDP-D-mannose dehydratase (GMAND), EC 4.2.1.47
   GDP-D-mannose => GDP-4-dehydro-6-deoxy-D-mannose + H2O  (cytosol)
   Genes: ECSE_2327
   Rhea 23823, 23822; KEGG R00888; MetaNetX MNXR100377

Genes: ECSE_1015, ECSE_0179, ECSE_3093, ECSE_1158, ECSE_4076, ECSE_1157, ECSE_2632, ECSE_1159, ECSE_4067, ECSE_4078, ECSE_0401, ECSE_0094, ECSE_2730, ECSE_2731, ECSE_1340, ECSE_0425, ECSE_0478, ECSE_1979, ECSE_1825, ECSE_4020, ECSE_4072, ECSE_2326, ECSE_2310, ECSE_2748, ECSE_4019, ECSE_1286, ECSE_4262, ECSE_2327, ECSE_2323, ECSE_2820, ECSE_0089, ECSE_3460, ECSE_4073, ECSE_4074, ECSE_4071, ECSE_0087, ECSE_4070, ECSE_4069, ECSE_3473, ECSE_0092, ECSE_0090, ECSE_0093, ECSE_4263, ECSE_0899, ECSE_1328, ECSE_3337, ECSE_2302, ECSE_0088, ECSE_2513